Organism: Homo sapiens

Receptors in cell-cell communication lists:
BMPR1A (Bone morphogenetic protein receptor type-1A): listed by Baccin 2019 (via LIANA), CellTalkDB, Cellinker (via LIANA), ConnectomeDB2025, EMBRACE (via LIANA), Guide to Pharmacology (via LIANA), LIANA consensus, LRdb, NicheNet v1, NicheNet v2, OmniPath ligrecextra, Pavlicev 2017, Ramilowski 2015, connectomeDB2020, iTALK; secreted ligand; literature supported; stimulation; PMID 16049014, 28646109
BMPR1B (Bone morphogenetic protein receptor type-1B): listed by Baccin 2019 (via LIANA), CellTalkDB, Cellinker (via LIANA), ConnectomeDB2025, EMBRACE (via LIANA), Guide to Pharmacology (via LIANA), LIANA consensus, LRdb, NicheNet v1, NicheNet v2, OmniPath ligrecextra, Pavlicev 2017, Ramilowski 2015, connectomeDB2020, iTALK; secreted ligand; literature supported; stimulation; PMID 15621726, 16049014, 31127068
BMPR2 (Bone morphogenetic protein receptor type-2): listed by Baccin 2019 (via LIANA), CellTalkDB, ConnectomeDB2025, EMBRACE (via LIANA), Guide to Pharmacology (via LIANA), LRdb, NicheNet v1, NicheNet v2, OmniPath ligrecextra, Pavlicev 2017, Qiao 2014, Ramilowski 2015, connectomeDB2020, iTALK; secreted ligand; literature supported; stimulation; PMID 15621726, 16049014, 22718755, 35643319, 35504921
ACVR2A (Activin receptor type-2A): listed by Baccin 2019 (via LIANA), CellTalkDB, ConnectomeDB2025, EMBRACE (via LIANA), Guide to Pharmacology (via LIANA), LRdb, NicheNet v1, NicheNet v2, OmniPath ligrecextra, Pavlicev 2017, Ramilowski 2015, connectomeDB2020, iTALK; secreted ligand; literature supported; stimulation; PMID 16049014, 22718755, 35643319
ACVRL1 (Activin receptor type-1-like): listed by Baccin 2019 (via LIANA), CellTalkDB, ConnectomeDB2025, EMBRACE (via LIANA), Guide to Pharmacology (via LIANA), LRdb, NicheNet v1, NicheNet v2, OmniPath ligrecextra, Ramilowski 2015, connectomeDB2020, iTALK; secreted ligand; literature supported; stimulation; PMID 17068149, 22718755, 32238803, 35504921
ENG (Endoglin): listed by Baccin 2019 (via LIANA), CellTalkDB, Cellinker (via LIANA), ConnectomeDB2025, EMBRACE (via LIANA), LIANA consensus, LRdb, NicheNet v2, OmniPath ligrecextra, Ramilowski 2015, connectomeDB2020, iTALK; secreted ligand; literature supported; PMID 21737454, 31540324
ACVR2B (Activin receptor type-2B): listed by Cellinker (via LIANA), ConnectomeDB2025, EMBRACE (via LIANA), Guide to Pharmacology (via LIANA), NicheNet v1, NicheNet v2, OmniPath ligrecextra, Pavlicev 2017, Ramilowski 2015, iTALK; putative; stimulation; PMID 22718755, 27252362
ACVR1 (Activin receptor type-1): listed by Cellinker (via LIANA), EMBRACE (via LIANA), Guide to Pharmacology (via LIANA), NicheNet v1, NicheNet v2, OmniPath ligrecextra, Pavlicev 2017, Ramilowski 2015, iTALK; putative; stimulation; PMID 31127068, 27252362, 30246252, 30246251
ACVRL1+BMPR2: listed by CellChatDB (via LIANA), CellChatDB v2, CellPhoneDB (via LIANA), CellPhoneDB v5, Cellinker (via LIANA), ICELLNET (via LIANA), ICELLNET v2, LIANA consensus, OmniPath ligrecextra; [this ligand] signalling; secreted signaling; KEGG: hsa04350; Signaling by BMP; ligand-receptor; Cytokine: TGF; stimulation; PMID 26893264, 25620979, 22710174, 17878607, 27252362, 16049014
ACVR2A+ACVRL1: listed by CellChatDB (via LIANA), Cellinker (via LIANA), ICELLNET (via LIANA), LIANA consensus, OmniPath ligrecextra; stimulation; PMID 17878607, 27252362, 16049014, 30246252, 26893264, 25620979, 17068149
ACVRL1+ACVR2A: listed by CellChatDB v2, CellPhoneDB v5, ICELLNET v2; [this ligand] signalling; secreted signaling; KEGG: hsa04350; Signaling by BMP; ligand-receptor; Cytokine: TGF; PMID 26893264, 25620979, 25136781, 17878607
ACVR2B+ACVRL1: listed by ICELLNET (via LIANA), LIANA consensus
FFAR2 (Free fatty acid receptor 2): listed by CellPhoneDB (via LIANA), LIANA consensus
GPR152 (Probable G protein-coupled receptor 152): listed by CellPhoneDB (via LIANA), LIANA consensus
KIR2DL3 (Killer cell immunoglobulin-like receptor 2DL3): listed by CellPhoneDB (via LIANA), LIANA consensus
KIR3DL1 (Killer cell immunoglobulin-like receptor 3DL1): listed by CellPhoneDB (via LIANA), LIANA consensus
KIR3DS1 (Killer cell immunoglobulin-like receptor 3DS1): listed by CellPhoneDB (via LIANA), LIANA consensus
VSIR (V-type immunoglobulin domain-containing suppressor of T-cell activation): listed by CellPhoneDB (via LIANA), LIANA consensus
ACVRL1+ACVR2B: listed by ICELLNET v2; Cytokine: TGF; PMID 17878607

Ligand: BMP10
Protein name: Bone morphogenetic protein 10